Pathway figure: The classical NO signalling pathway
Paper: Nitric oxide in the cardiovascular system: a simple molecule with complex actions. Hans Strijdom, et al. Cardiovasc J Afr. 2009 Oct;20(5):303-310. PMC3721819, F1
Possible Homo sapiens genes, matched automatically to the figure's text: PRKG1, SGCB, NOS3

Caption: The classical NO signalling pathway. Endothelial cells lining the lumen of blood vessels express endothelial NO synthase (eNOS ), which produces physiological concentrations of NO . NO diffuses into the underlying vascular smooth muscle cells (VSMC) where the sGCcGM P-PKG pathway is activated and ultimate inhibition of the L-type calcium channel takes place, leading to VSMC relaxation and vasodilatation. sGC: soluble guanylate cyclase, GT P: guanosine triphosphate, cGM P: cyclic guanosine monophosphate, PKG: protein kinase G.
